Dutogliptin
KEGG drug group DG01282

Class:
* Antidiabetic agent
* DG02044  Hypoglycemic agent
* DG01601  DPP-4 inhibitor

Members:
* D09333  Dutogliptin (USAN)
* D09334  Dutogliptin tartrate (USAN)
